# ferruginol,[reduced NADPH---hemoprotein reductase]:oxygen oxidoreductase (11-hydroxyferruginol forming)
KEGG reaction R11951

## Equation
Ferruginol + [Reduced NADPH---hemoprotein reductase] + Oxygen <=> 11-Hydroxyferruginol + [Oxidized NADPH---hemoprotein reductase] + H2O

## Compounds
* H2O (C00001, H2O)
* Oxygen (C00007, O2)
* [Reduced NADPH---hemoprotein reductase] (C03024)
* [Oxidized NADPH---hemoprotein reductase] (C03161)
* Ferruginol (C09092, C20H30O)
* 11-Hydroxyferruginol (C21796, C20H30O2)

## Substrate-product pairs
* Ferruginol / 11-Hydroxyferruginol (RC00236)

## Pathways
* Diterpenoid biosynthesis (map00904)
* Biosynthesis of secondary metabolites (map01110)

## Enzymes
* ferruginol monooxygenase (EC 1.14.14.60)

## Orthologs
* ferruginol monooxygenase / sugiol synthase (CYP76AH3, K22635)
* ferruginol synthase / ferruginol monooxygenase (CYP76AH24, K22636)

## Cross-references
* RHEA: 55431
